Reaction: NAD+ + L-Lactate <-> Pyruvate + NADH + H+ (SABIO-RK) (part 4 of 5)

Lactococcus lactis subsp. lactis: L-lactate dehydrogenase (EC 1.1.1.27). Source: Galactose fermentation by Streptococcus lactis and Streptococcus cremoris: pathways, products, and regulation (PMID 6776093).
  H+ + Pyruvate + NADH => L-Lactate + NAD+; activated by Fructose 1,6-bisphosphate; pH 6.9, 25 °C; concentration(Pyruvate) 0 to 0.01 M, concentration(NADH) 0.0001 M, concentration(Fructose 1,6-bisphosphate) 0.01 M, Km(Pyruvate) 0.0013 M
  H+ + Pyruvate + NADH => L-Lactate + NAD+; activated by Fructose 1,6-bisphosphate; pH 6.9, 25 °C; concentration(Fructose 1,6-bisphosphate) 0.01 M, concentration(NADH) 0.0001 M, Km(Pyruvate) 0.0026 M, concentration(Pyruvate) 0 to 0.01 M
  H+ + NADH + Pyruvate => L-Lactate + NAD+; activated by Fructose 1,6-bisphosphate; concentration(NADH) 0.0001 M, specific enz. activity 0.00033 ± 0.0002667 mol s^-1 g^-1, concentration(Fructose 1,6-bisphosphate) 0.001 M, concentration(Pyruvate) 0.01 M
  NADH + Pyruvate + H+ => NAD+ + L-Lactate; activated by Fructose 1,6-bisphosphate; concentration(Pyruvate) 0.01 M, specific enz. activity 0.0003083 ± 4e-05 mol s^-1 g^-1, concentration(Fructose 1,6-bisphosphate) 0.001 M, concentration(NADH) 0.0001 M
  H+ + NADH + Pyruvate => NAD+ + L-Lactate; activated by Fructose 1,6-bisphosphate; concentration(Fructose 1,6-bisphosphate) 0.001 M, concentration(NADH) 0.0001 M, specific enz. activity 0.0001183 ± 1.333e-05 mol s^-1 g^-1, concentration(Pyruvate) 0.01 M
  H+ + Pyruvate + NADH => NAD+ + L-Lactate; activated by Fructose 1,6-bisphosphate; concentration(Pyruvate) 0.01 M, concentration(Fructose 1,6-bisphosphate) 0.001 M, concentration(NADH) 0.0001 M, specific enz. activity 0.0004133 ± 4.833e-05 mol s^-1 g^-1
  NADH + Pyruvate + H+ => NAD+ + L-Lactate; activated by Fructose 1,6-bisphosphate; specific enz. activity 1.383e-10 ± 1.167e-11 mol s^-1 g^-1, concentration(NADH) 0.0001 M, concentration(Fructose 1,6-bisphosphate) 0.001 M, concentration(Pyruvate) 0.01 M
  H+ + Pyruvate + NADH => NAD+ + L-Lactate; activated by Fructose 1,6-bisphosphate; concentration(NADH) 0.0001 M, concentration(Fructose 1,6-bisphosphate) 0.001 M, concentration(Pyruvate) 0.01 M, specific enz. activity 0.000355 ± 3.667e-05 mol s^-1 g^-1
  NADH + H+ + Pyruvate => L-Lactate + NAD+; activated by Fructose 1,6-bisphosphate; concentration(Fructose 1,6-bisphosphate) 0.001 M, specific enz. activity 0.000365 ± 5e-05 mol s^-1 g^-1, concentration(NADH) 0.0001 M, concentration(Pyruvate) 0.01 M
  NADH + Pyruvate + H+ => L-Lactate + NAD+; activated by Fructose 1,6-bisphosphate; concentration(Pyruvate) 0.01 M, concentration(Fructose 1,6-bisphosphate) 0.001 M, specific enz. activity 0.000205 ± 3.5e-05 mol s^-1 g^-1, concentration(NADH) 0.0001 M
  NADH + H+ + Pyruvate => NAD+ + L-Lactate; activated by Fructose 1,6-bisphosphate; concentration(Fructose 1,6-bisphosphate) 0.001 M, concentration(NADH) 0.0001 M, specific enz. activity 0.0001517 ± 1.167e-05 mol s^-1 g^-1, concentration(Pyruvate) 0.01 M
Lactococcus lactis subsp. lactis: L-lactate dehydrogenase (EC 1.1.1.27). Source: Isolation and properties of Lactococcus lactis subsp. lactis biovar diacetylactis CNRZ 483 mutants producing diacetyl and acetoin from glucose (PMID 9172349).
  NADH + H+ + Pyruvate => L-Lactate + NAD+; activated by Fructose 1,6-bisphosphate; pH 7, 30 °C; concentration(NADH) 0.003 M, concentration(Fructose 1,6-bisphosphate) 0.01 M, concentration(Pyruvate) 0 to 0.1 M, Km(Pyruvate) 0.0026 M, Vmax 0.0006667 katal g^-1
  Pyruvate + NADH + H+ => L-Lactate + NAD+; activated by Fructose 1,6-bisphosphate; pH 7, 30 °C; concentration(NADH) 0 to 0.008 M, Vmax 0.0005967 katal g^-1, concentration(Pyruvate) 0.1 M, Km(NADH) 7e-05 M, concentration(Fructose 1,6-bisphosphate) 0.01 M
  Pyruvate + H+ + NADH => L-Lactate + NAD+; activated by Fructose 1,6-bisphosphate; pH 7, 30 °C; concentration(Fructose 1,6-bisphosphate) 1e-06 to 0.1 M, Km(Fructose 1,6-bisphosphate) 3e-05 M, concentration(Pyruvate) 0.1 M, concentration(NADH) 0.003 M, Vmax 0.0006 katal g^-1
  NADH + H+ + Pyruvate => L-Lactate + NAD+; activated by Fructose 1,6-bisphosphate; Vmax 0.0001767 katal g^-1, Km(Pyruvate) 0.003 M, concentration(Pyruvate) 0 to 0.1 M, concentration(Fructose 1,6-diphosphate) 0.01 M, concentration(NADH) 0.003 M
  Pyruvate + H+ + NADH => NAD+ + L-Lactate; activated by Fructose 1,6-bisphosphate; concentration(Pyruvate) 0.1 M, concentration(Fructose 1,6-diphosphate) 0.01 M, Vmax 0.0002 katal g^-1, concentration(NADH) 0 to 0.008 M, Km(NADH) 0.00017 M
  Pyruvate + NADH + H+ => NAD+ + L-Lactate; activated by Fructose 1,6-bisphosphate; Vmax 0.0001667 katal g^-1, concentration(Pyruvate) 0.1 M, concentration(NADH) 0.003 M, Km(Fructose 1,6-diphosphate) 0.00014 M, concentration(Fructose 1,6-diphosphate) 1e-06 to 0.1 M
  Pyruvate + H+ + NADH => L-Lactate + NAD+; activated by Fructose 1,6-bisphosphate; concentration(Fructose 1,6-diphosphate) 1e-06 to 0.1 M, concentration(Pyruvate) 0.1 M, Km(Fructose 1,6-diphosphate) 0.00089 M, concentration(NADH) 0.003 M, Vmax 0.0003083 katal g^-1
  H+ + Pyruvate + NADH => NAD+ + L-Lactate; activated by Fructose 1,6-bisphosphate; concentration(Fructose 1,6-diphosphate) 0.01 M, concentration(Pyruvate) 0.1 M, concentration(NADH) 0 to 0.008 M, Km(NADH) 0.0019 M, Vmax 0.0004583 katal g^-1
  H+ + Pyruvate + NADH => NAD+ + L-Lactate; activated by Fructose 1,6-bisphosphate; concentration(Fructose 1,6-diphosphate) 0.01 M, Vmax 0.000355 katal g^-1, concentration(NADH) 0.003 M, concentration(Pyruvate) 0 to 0.1 M, Km(Pyruvate) 0.029 M
  Pyruvate + H+ + NADH => NAD+ + L-Lactate; activated by Fructose 1,6-bisphosphate; Km(Pyruvate) 0.001 M, concentration(Fructose 1,6-diphosphate) 0.01 M, concentration(Pyruvate) 0 to 0.1 M, concentration(NADH) 0.003 M, Vmax 0.00015 katal g^-1
  H+ + NADH + Pyruvate => L-Lactate + NAD+; activated by Fructose 1,6-bisphosphate; Km(NADH) 0.0029 M, Vmax 0.0002667 katal g^-1, concentration(Pyruvate) 0.1 M, concentration(NADH) 0 to 0.008 M, concentration(Fructose 1,6-diphosphate) 0.01 M
  NADH + Pyruvate + H+ => NAD+ + L-Lactate; activated by Fructose 1,6-bisphosphate; concentration(Pyruvate) 0.1 M, Vmax 0.00015 katal g^-1, concentration(NADH) 0.003 M, Km(Fructose 1,6-diphosphate) 0.0011 M, concentration(Fructose 1,6-diphosphate) 1e-06 to 0.1 M
Lactococcus lactis subsp. lactis: L-lactate dehydrogenase (EC 1.1.1.27), ldh1 (Q01462), ldh3 (Q9CGG8), ldh2 (Q9CII4). Source: Control of the shift from homolactic acid to mixed-acid fermentation in Lactococcus lactis: predominant role of the NADH/NAD+ ratio (PMID 9286977).
  NADH + Pyruvate + H+ => L-Lactate + NAD+; pH 7.2, 30 °C; Km(Pyruvate) 0.003 M, concentration(Pyruvate) 0.02 M, Vmax 7.167e-05 mol s^-1 g^-1, concentration(NADH) 0.0003 M
Lactococcus lactis subsp. lactis: L-lactate dehydrogenase (EC 1.1.1.27), ldh1 (Q01462), ldh2 (Q9CII4). Source: Reappraisal of the regulation of lactococcal L-lactate dehydrogenase (PMID 15006814).
  Pyruvate + NADH + H+ => NAD+ + L-Lactate; activated by Phosphate; pH 7.2, 30 °C; Km(NADH) 0.00014 M, concentration(unknown compound) 0.16 mg/ml, Vmax 0.0001933 katal g^-1, concentration(NADH) 0.0003 M, concentration(Phosphate) 0.05 M, Km(Pyruvate) 0.0041 M, concentration(Pyruvate) 0.01 M
Lactococcus lactis subsp. lactis: L-lactate dehydrogenase (EC 1.1.1.27), ldh3 (Q9CGG8), ldh2 (Q9CII4), ldh1 (Q01462). Source: Control of the shift from homolactic acid to mixed-acid fermentation in Lactococcus lactis: predominant role of the NADH/NAD+ ratio (PMID 9286977).
  Pyruvate + NADH + H+ => L-Lactate + NAD+; activated by Fructose 1,6-bisphosphate; inhibited by Phosphate; pH 7.2, 30 °C; concentration(Phosphate) 0.5 M, concentration(NADH) 0.0003 M, Activation constant(Fructose 1,6-bisphosphate) 0.00013 M, concentration(Pyruvate) 0.02 M
Lactococcus lactis subsp. lactis: L-lactate dehydrogenase (EC 1.1.1.27), ldh2 (Q9CII4), ldh1 (Q01462). Source: Reappraisal of the regulation of lactococcal L-lactate dehydrogenase (PMID 15006814).
  NADH + H+ + Pyruvate => L-Lactate + NAD+; activated by Fructose 1,6-bisphosphate; pH 7.2, 30 °C; Km(Pyruvate) 0.0011 M, Vmax 0.0001933 katal g^-1, Km(NADH) 6e-05 M, concentration(Pyruvate) 0.01 M, concentration(NADH) 0.0003 M, concentration(unknown compound) 0.16 mg/ml, concentration(Fructose 1,6-bisphosphate) 0.01 M
Leuconostoc mesenteroides: L-lactate dehydrogenase (EC 1.1.1.27).
  NAD+ + L-Lactate => Pyruvate + NADH + H+; pH 8.2, 30 °C; Km(NAD+) 0.00357 M
  NAD+ + L-Lactate => Pyruvate + H+ + NADH; rate law Michaelis-Menten; pH 9.8, 30 °C; Vmax 4.4e-06 M s^-1, concentration(L-Lactate) 0 to 0.24 M, concentration(NAD+) 4.27 M, Km(L-Lactate) 0.67 M, concentration(unknown compound) 4.75 mg/ml
Meleagris gallopavo: L-lactate dehydrogenase (EC 1.1.1.27). Source: The comparative enzymology of lactic dehydrogenases. 3. Properties of the H4 and M4 enzymes from a number of vertebrates (PMID 6022861).
  Pyruvate + H+ + NADH => NAD+ + L-Lactate; tissue breast muscle; pH 7.5, 25 °C; Km(Pyruvate) 0.00022 M, concentration(NADH) 0.0001 M, concentration(Pyruvate) 0.002 to 0.003 M, kcat 1367 s^-1
  L-Lactate + NAD+ => H+ + Pyruvate + NADH; tissue breast muscle; pH 8.9, 25 °C; concentration(NAD+) 0.0001 to 0.00024 M, Km(L-Lactate) 0.018 M
Molinema dessetae: L-lactate dehydrogenase (EC 1.1.1.27).
  NADH + H+ + Pyruvate => NAD+ + L-Lactate; rate law Michaelis-Menten; pH 6.8, 22 °C; Km(Pyruvate) 0.00034 ± 4e-05 M, concentration(NADH) 0.0002 M
  NADH + Pyruvate + H+ => NAD+ + L-Lactate; rate law Michaelis-Menten; pH 6.8, 22 °C; concentration(Pyruvate) 0.005 M, Km(NADH) 0.00025 ± 2e-05 M
  L-Lactate + NAD+ => Pyruvate + NADH + H+; rate law Michaelis-Menten; pH 8.8, 22 °C; Km(L-Lactate) 0.0025 ± 0.00021 M, concentration(NAD+) 0.0002 M
  L-Lactate + NAD+ => Pyruvate + NADH + H+; rate law Noncompetitive inhibition; pH 8.8, 22 °C; concentration(NAD+) 0.0002 M, concentration(L-Lactate) 0.000625 to 0.005 M, Ki(Oxamate) 0.019 ± 0.0012 M, concentration(Oxamate) 0 to 0.02 M
  NADH + Pyruvate + H+ => NAD+ + L-Lactate; rate law Competitive inhibition; pH 6.8, 22 °C; Ki(Oxamate) 0.0033 ± 0.00028 M, concentration(NADH) 0.0002 M, concentration(Pyruvate) 0.0003 to 0.01 M, concentration(Oxamate) 0 to 0.04 M
Molinema dessetae: L-lactate dehydrogenase (EC 1.1.1.27). Source: Purification and characterization of lactate dehydrogenase isoenzymes 1 and 2 from Molinema dessetae (Nematoda:Filarioidea) (PMID 8897500).
  L-Lactate + NAD+ => NADH + H+ + Pyruvate; rate law Michaelis-Menten; pH 8.8, 22 °C; Km(NAD+) 0.00018 ± 2e-05 M, concentration(L-Lactate) 0.025 M
  H+ + NADH + Pyruvate => NAD+ + L-Lactate; inhibited by Oxalate; rate law Noncompetitive inhibition; pH 6.8, 22 °C; concentration(Oxalate) 0 to 0.02 M, Ki(Oxalate) 0.0047 ± 0.00035 M, concentration(Pyruvate) 0.0003 to 0.005 M, concentration(NADH) 0.0002 M
  NAD+ + L-Lactate => H+ + NADH + Pyruvate; inhibited by Oxalate; rate law Competitive inhibition; pH 8.8, 22 °C; concentration(NAD+) 0.0002 M, concentration(Oxalate) 0 to 0.01 M, concentration(L-Lactate) 0.000625 to 0.005 M, Ki(Oxalate) 0.0023 ± 0.00021 M
Mus musculus: L-lactate dehydrogenase (EC 1.1.1.27).
  Pyruvate + H+ + NADH => NAD+ + L-Lactate; pH 7, 38 °C; concentration(NADH) 1.8e-05 M, Km(Pyruvate) 0.00014 M
  NADH + H+ + Pyruvate => NAD+ + L-Lactate; pH 7, 26 °C; concentration(Pyruvate) 0.00011 M, Km(NADH) 2.8e-06 M
  NADH + Pyruvate + H+ => L-Lactate + NAD+; pH 7, 28 °C; concentration(NADH) 2.5e-06 M, Km(Pyruvate) 4.5e-05 M
  NADH + H+ + Pyruvate => L-Lactate + NAD+; pH 7, 28 °C; concentration(NADH) 1.8e-05 M, Km(Pyruvate) 8.2e-05 M
  H+ + NADH + Pyruvate => L-Lactate + NAD+; pH 7, 28 °C; Km(NADH) 1.8e-06 M, concentration(Pyruvate) 1.6e-05 M
  H+ + NADH + Pyruvate => L-Lactate + NAD+; pH 7, 28 °C; concentration(Pyruvate) 3e-05 M, Km(NADH) 2.6e-06 M
  Pyruvate + H+ + NADH => NAD+ + L-Lactate; pH 7, 28 °C; concentration(Pyruvate) 0.00011 M, Km(NADH) 2.8e-06 M
  Pyruvate + H+ + NADH => NAD+ + L-Lactate; pH 7, 28 °C; Km(NADH) 3.9e-06 M, concentration(Pyruvate) 0.0003 M
Mus musculus: L-lactate dehydrogenase (EC 1.1.1.27). Source: THE RELATIONSHIPS BETWEEN SUBSTRATES AND ENZYMES OF GLYCOLYSIS IN BRAIN (PMID 14114860).
  NADH + Pyruvate + H+ => NAD+ + L-Lactate; tissue brain; pH 7, 28 °C; concentration(NADH) 0.000117 M, Km(Pyruvate) 9.6e-05 M
Mus musculus: L-lactate dehydrogenase (EC 1.1.1.27). Source: Increased glucose metabolism and ATP level in brain tissue of Huntington's disease transgenic mice (PMID 18721135).
  NAD+ + L-Lactate => NADH + Pyruvate + H+; tissue brain; Vmax 5.183e-05 ± 4.5e-06 mol s^-1 g^-1
  NAD+ + L-Lactate => Pyruvate + H+ + NADH; tissue brain; Vmax 5.65e-05 ± 5e-06 mol s^-1 g^-1
  L-Lactate + NAD+ => NADH + H+ + Pyruvate; tissue brain; Vmax 4.15e-05 ± 1.833e-06 mol s^-1 g^-1
  NAD+ + L-Lactate => H+ + NADH + Pyruvate; tissue brain; Vmax 3.383e-05 ± 4.833e-06 mol s^-1 g^-1
Oenococcus oeni: L-lactate dehydrogenase (EC 1.1.1.27).
  L-Lactate + NAD+ => NADH + Pyruvate + H+; pH 8.2, 30 °C; Km(NAD+) 0.00069 M
  L-Lactate + NAD+ => NADH + Pyruvate + H+; rate law Michaelis-Menten; pH 8.2, 30 °C; concentration(L-Lactate) 0 to 0.1 M, concentration(NAD+) 4.27 M, Vmax 1.783e-05 M s^-1, Km(L-Lactate) 0.125 M, concentration(unknown compound) 8 mg/ml
Oryctolagus cuniculus: L-lactate dehydrogenase (EC 1.1.1.27).
  NAD+ + L-Lactate => NADH + H+ + Pyruvate; rate law Iso Theorell-Chance; pH 7.15, 28 °C; Vmax 4.475e-08 M s^-1, Km(NAD+) 0.000169 M, Km(L-Lactate) 0.0109 M, unknown 5.1e-06 M^2
  NADH + H+ + Pyruvate => L-Lactate + NAD+; rate law Iso Theorell-Chance; pH 7.15, 28 °C; unknown 1.14e-09 M^2, Km(NADH) 7.43e-06 M, Km(Pyruvate) 0.000209 M, Vmax 2.088e-07 M s^-1
  H+ + NADH + Pyruvate => NAD+ + L-Lactate; rate law Product inhibition; concentration(L-Lactate) 0 to 0.072 M, Ki(L-Lactate) 0.172 to 0.272 M, concentration(Pyruvate) 0.00046 M, concentration(NADH) 1.3e-05 to 4.55e-05 M
  NADH + H+ + Pyruvate => L-Lactate + NAD+; rate law Product inhibition; concentration(NADH) 4.24e-05 M, concentration(Pyruvate) 0.000138 to 0.000735 M, concentration(L-Lactate) 0 to 0.072 M, Ki(L-Lactate) 0.381 to 0.59 M
  L-Lactate + NAD+ => Pyruvate + H+ + NADH; rate law Product inhibition; concentration(NAD+) 0.000718 to 0.00182 M, Ki(Pyruvate) 9.35e-05 to 9.92e-05 M, concentration(L-Lactate) 0.012 M, concentration(Pyruvate) 0 to 6.31e-05 M
  Pyruvate + NADH + H+ => L-Lactate + NAD+; rate law Product inhibition; concentration(NAD+) 0 to 0.00206 M, concentration(Pyruvate) 0.000138 to 0.000735 M, Ki(NAD+) 0.000202 M, concentration(NADH) 3.5e-05 M
  Pyruvate + H+ + NADH => NAD+ + L-Lactate; rate law Product inhibition; concentration(NAD+) 0 to 0.000966 M, concentration(NADH) 1.42e-05 to 4.7e-05 M, concentration(Pyruvate) 0.00046 M, Ki(NAD+) 0.000338 to 0.000506 M
  L-Lactate + NAD+ => H+ + Pyruvate + NADH; rate law Product inhibition; concentration(NADH) 0 to 1.65e-05 M, concentration(NAD+) 0.00147 M, Ki(NADH) 0.0144 M, concentration(L-Lactate) 0.00332 to 0.0119 M
  NAD+ + L-Lactate => Pyruvate + NADH + H+; rate law Product inhibition; concentration(L-Lactate) 0.0108 M, Ki(NADH) 0.0144 to 0.0338 M, concentration(NAD+) 0.000714 to 0.00178 M, concentration(NADH) 0 to 2.75e-05 M
Oryctolagus cuniculus: L-lactate dehydrogenase (EC 1.1.1.27), LDHB (P13490). Source: The comparative enzymology of lactic dehydrogenases. 3. Properties of the H4 and M4 enzymes from a number of vertebrates (PMID 6022861).
  Pyruvate + NADH + H+ => NAD+ + L-Lactate; tissue heart; pH 7.5, 25 °C; concentration(NADH) 0.0001 M, concentration(Pyruvate) 0.00066 to 0.003 M, kcat 691.7 s^-1, Km(Pyruvate) 9e-05 M
  NAD+ + L-Lactate => Pyruvate + H+ + NADH; tissue heart; pH 8.9, 25 °C; Km(L-Lactate) 0.007 M, concentration(NAD+) 0.0001 to 0.00024 M
Oryctolagus cuniculus: L-lactate dehydrogenase (EC 1.1.1.27), LDHA (P13491). Source: Kinetic studies of rabbit muscle lactate dehydrogenase (PMID 14010189).
  Pyruvate + NADH + H+ => NAD+ + L-Lactate; tissue skeletal muscle; pH 6.8, 28 °C; unknown 1.38e-09 M^2, concentration(NADH) 1.05e-05 to 4.7e-05 M, concentration(Pyruvate) 0.000138 to 0.000735 M, Km(Pyruvate) 0.000164 M, Vmax 1.667e-08 M s^-1, Km(NADH) 1.07e-05 M
  NAD+ + L-Lactate => H+ + Pyruvate + NADH; tissue skeletal muscle; Vmax 3.483e-09 M s^-1, Km(NAD+) 0.000253 M, concentration(NAD+) 0.00059 to 0.00203 M, Km(L-Lactate) 0.0067 M, concentration(L-Lactate) 0.0048 to 0.0144 M, unknown 4.26e-06 M^2
  NAD+ + L-Lactate => H+ + NADH + Pyruvate; tissue skeletal muscle; rate law Product inhibition; concentration(L-Lactate) 0.00144 to 0.0067 M, Ki(Pyruvate) 0.00014 to 0.000175 M, concentration(NAD+) 0.00146 M, concentration(Pyruvate) 0 to 7.65e-05 M
Oryctolagus cuniculus: L-lactate dehydrogenase (EC 1.1.1.27), LDHA (P13491). Source: Substrate channeling in glycolysis: a phantom phenomenon (PMID 1988948).
  NADH + Pyruvate + H+ => L-Lactate + NAD+; tissue muscle; Kd(NADH) 1.2e-06 M
Oryctolagus cuniculus: L-lactate dehydrogenase (EC 1.1.1.27), LDHA (P13491). Source: An improved spectrophotometric assay of pyruvate dehydrogenase in lactate dehydrogenase contaminated mitochondrial preparations from human skeletal muscle (PMID 8548923).
  H+ + NADH + Pyruvate => L-Lactate + NAD+; tissue skeletal muscle; inhibited by Oxamate; rate law Competitive inhibition; pH 7.8, 37 °C; concentration(Oxamate) 0 to 0.05 M, Ki(Oxamate) 0.00069 ± 0.00022 M, Vmax 1.667e-07 M s^-1, concentration(Pyruvate) 0.0004 M
  Pyruvate + NADH + H+ => NAD+ + L-Lactate; tissue skeletal muscle; inhibited by Oxamate; rate law Competitive inhibition; pH 7.8, 37 °C; concentration(Oxamate) 0 to 0.05 M, Vmax 1.667e-07 M s^-1, Ki(Oxamate) 0.00083 ± 0.00024 M, concentration(Pyruvate) 0.004 M
Pediococcus damnosus: L-lactate dehydrogenase (EC 1.1.1.27). Source: Production of racemic lactic acid in Pediococcus cerevisiae cultures by two lactate dehydrogenases (PMID 234418).
  L-Lactate + NAD+ => NADH + H+ + Pyruvate; rate law Michaelis-Menten; pH 8.2, 30 °C; concentration(NAD+) 0.002 M, Km(NAD+) 0.005 M, Vmax 3.019e-05 katal g^-1, concentration(L-Lactate) 0.01 M
  NADH + Pyruvate + H+ => NAD+ + L-Lactate; rate law Michaelis-Menten; pH 5.4, 30 °C; concentration(NADH) 4e-05 M, concentration(Pyruvate) 0.002 M, Vmax 3.019e-05 katal g^-1, Km(NADH) 2e-05 M
  L-Lactate + NAD+ => NADH + H+ + Pyruvate; rate law Michaelis-Menten; pH 8.2, 30 °C; concentration(NAD+) 0.002 M, concentration(L-Lactate) 0.01 M, Vmax 3.019e-05 katal g^-1, Km(L-Lactate) 0.067 M
  Pyruvate + H+ + NADH => NAD+ + L-Lactate; rate law Michaelis-Menten; pH 7.4, 30 °C; concentration(NADH) 0.0001 M, concentration(Pyruvate) 0.01 M, Km(NADH) 4e-05 M, Vmax 3.019e-05 katal g^-1
  NADH + H+ + Pyruvate => NAD+ + L-Lactate; rate law Michaelis-Menten; pH 7.4, 30 °C; Km(Pyruvate) 0.008 M, Vmax 3.019e-05 katal g^-1, concentration(Pyruvate) 0.01 M, concentration(NADH) 0.0001 M
  H+ + NADH + Pyruvate => NAD+ + L-Lactate; rate law Michaelis-Menten; pH 5.4, 30 °C; Vmax 3.019e-05 katal g^-1, concentration(NADH) 4e-05 M, Km(Pyruvate) 0.001 M, concentration(Pyruvate) 0.002 M
  NADH + Pyruvate + H+ => L-Lactate + NAD+; inhibited by Oxamate; concentration(NADH) 0.0001 M, concentration(Pyruvate) 0.01 M, Vmax 3.019e-05 katal g^-1, IC50(Oxamate) 0.007 M
  H+ + Pyruvate + NADH => L-Lactate + NAD+; inhibited by Oxamate; IC50(Oxamate) 0.0005 M, concentration(NADH) 4e-05 M, Vmax 3.019e-05 katal g^-1, concentration(Pyruvate) 0.002 M
  Pyruvate + H+ + NADH => L-Lactate + NAD+; inhibited by Oxalate; concentration(Pyruvate) 0.002 M, concentration(NADH) 4e-05 M, IC50(Oxalate) 0.0005 M, Vmax 3.019e-05 katal g^-1
  Pyruvate + H+ + NADH => L-Lactate + NAD+; inhibited by ATP; IC50(ATP) 0.0012 M
  Pyruvate + H+ + NADH => NAD+ + L-Lactate; inhibited by ADP; IC50(ADP) 0.001 M
  NADH + H+ + Pyruvate => L-Lactate + NAD+; inhibited by ADP; IC50(ADP) 0.0045 M
  NADH + Pyruvate + H+ => L-Lactate + NAD+; inhibited by Mercuric chloride; IC50(Mercuric chloride) 3e-05 M
  NADH + Pyruvate + H+ => NAD+ + L-Lactate; inhibited by Mercuric chloride; IC50(Mercuric chloride) 2e-05 M
  NADH + Pyruvate + H+ => NAD+ + L-Lactate; inhibited by Cupric sulfate; IC50(Cupric sulfate) 0.0002 M
  NADH + Pyruvate + H+ => NAD+ + L-Lactate; inhibited by Cupric sulfate; IC50(Cupric sulfate) 0.0015 M
  Pyruvate + H+ + NADH => L-Lactate + NAD+; inhibited by p-Hydroxymercuribenzoate; IC50(p-Hydroxymercuribenzoate) 0.0006 M
  Pyruvate + H+ + NADH => NAD+ + L-Lactate; IC50(NAD+) 0.005 M
  NADH + H+ + Pyruvate => NAD+ + L-Lactate; IC50(NAD+) 0.0035 M
Pediococcus pentosaceus: L-lactate dehydrogenase (EC 1.1.1.27).
  L-Lactate + NAD+ => NADH + H+ + Pyruvate; pH 8.2, 30 °C; Km(NAD+) 0.0025 M
  L-Lactate + NAD+ => H+ + Pyruvate + NADH; rate law Michaelis-Menten; pH 8.2, 30 °C; Km(L-Lactate) 0.5 M, Vmax 1.267e-06 M s^-1, concentration(NAD+) 4.27 M, concentration(L-Lactate) 0 to 0.1 M, concentration(unknown compound) 3.75 mg/ml
Phasianus colchicus: L-lactate dehydrogenase (EC 1.1.1.27). Source: The comparative enzymology of lactic dehydrogenases. 3. Properties of the H4 and M4 enzymes from a number of vertebrates (PMID 6022861).
  NADH + H+ + Pyruvate => L-Lactate + NAD+; tissue breast muscle; pH 7.5, 25 °C; concentration(NADH) 0.0001 M, Km(Pyruvate) 0.00025 M, kcat 1467 s^-1, concentration(Pyruvate) 0.002 to 0.003 M
  NAD+ + L-Lactate => H+ + Pyruvate + NADH; tissue breast muscle; pH 8.9, 25 °C; concentration(NAD+) 0.0001 to 0.00024 M, Km(L-Lactate) 0.018 M
Plasmodium berghei: L-lactate dehydrogenase (EC 1.1.1.27).
  NADH + Pyruvate + H+ => NAD+ + L-Lactate; rate law Substrate inhibition; pH 7.5; concentration(unknown compound) 3.4e-09 M, concentration(NADH) 1.875e-05 to 0.0008 M, Km(NADH) 2.1e-05 ± 1e-06 M, concentration(Pyruvate) 0.0005 M, kcat 106 ± 1 s^-1
  Pyruvate + H+ + NADH => L-Lactate + NAD+; rate law Substrate inhibition; pH 7.5; kcat 106 ± 1 s^-1, Km(Pyruvate) 5.7e-05 ± 2e-06 M, concentration(unknown compound) 3.4e-09 M, Ki(Pyruvate) 0.066 ± 0.004 M, concentration(Pyruvate) 1.875e-05 to 0.05 M, concentration(NADH) 0.0006 M
Plasmodium falciparum: L-lactate dehydrogenase (EC 1.1.1.27).
  H+ + NADH + Pyruvate => NAD+ + L-Lactate; rate law Substrate inhibition; pH 7.5; concentration(unknown compound) 3.4e-09 M, concentration(NADH) 1.875e-05 to 0.0008 M, concentration(Pyruvate) 0.0005 M, kcat 94 ± 3 s^-1, Km(NADH) 1.6e-05 ± 1e-06 M
  Pyruvate + NADH + H+ => L-Lactate + NAD+; rate law Substrate inhibition; pH 7.5; kcat 94 ± 3 s^-1, concentration(NADH) 0.0006 M, Ki(Pyruvate) 0.057 ± 0.009 M, concentration(Pyruvate) 1.875e-05 to 0.05 M, Km(Pyruvate) 4.9e-05 ± 6e-06 M, concentration(unknown compound) 3.4e-09 M
  NADH + Pyruvate + H+ => NAD+ + L-Lactate; rate law Mixed inhibition; recombinant; pH 7.5, 25 °C; Ki(1,2,5-Oxadiazole) 2.1e-07 M
  H+ + NADH + Pyruvate => L-Lactate + NAD+; rate law Mixed inhibition; recombinant; pH 7.5, 25 °C; Ki(1,2(1,5)-Isoxazole) 4.7e-07 M
  H+ + Pyruvate + NADH => NAD+ + L-Lactate; rate law Mixed inhibition; recombinant; pH 7.5, 25 °C; Ki(1,2,5-Thiadiazole) 2.9e-07 M
  NADH + Pyruvate + H+ => NAD+ + L-Lactate; rate law Michaelis-Menten; recombinant; pH 7.5, 25 °C; concentration(Pyruvate) 0.01 M, Km(Pyruvate) 3e-05 M, concentration(NADH) 0.001 M, kcat/Km(Pyruvate) 1.5e+07 M^-1 s^-1, concentration(unknown compound) 4e-09 to 1e-08 M, kcat 450 s^-1
  NAD+ + L-Lactate => Pyruvate + NADH + H+; rate law Michaelis-Menten; recombinant; pH 9.2, 25 °C; concentration(NAD+) 0.001 M, Km(L-Lactate) 0.012 M, kcat/Km(L-Lactate) 2.333e+04 M^-1 s^-1, concentration(unknown compound) 4e-09 to 1e-08 M, kcat 283.3 s^-1, concentration(L-Lactate) 0.1 M
  NADH + Pyruvate + H+ => NAD+ + L-Lactate; rate law Competitive inhibition; recombinant; pH 7.5, 25 °C; concentration(unknown compound) 4e-09 to 1e-08 M, concentration(Pyruvate) 0.01 M, Ki(Gossylic nitrile 1,1'-diacetate) 1.1e-06 M, concentration(NADH) 0.001 M, concentration(Gossylic nitrile 1,1'-diacetate) 5e-07 to 1.5e-06 M
  Pyruvate + H+ + NADH => L-Lactate + NAD+; rate law Competitive inhibition; recombinant; pH 7.5, 25 °C; Ki(Gossylic lactone) 4e-07 M, concentration(Pyruvate) 0.01 M, concentration(unknown compound) 4e-09 to 1e-08 M, concentration(NADH) 0.001 M, concentration(Gossylic lactone) 5e-07 to 1.5e-06 M
  NADH + Pyruvate + H+ => L-Lactate + NAD+; rate law Competitive inhibition; recombinant; pH 7.5, 25 °C; concentration(Pyruvate) 0.01 M, concentration(unknown compound) 4e-09 to 1e-08 M, concentration(Gossylic iminolactone) 5e-07 to 1.5e-06 M, Ki(Gossylic iminolactone) 1.6e-05 M, concentration(NADH) 0.001 M
  H+ + NADH + Pyruvate => L-Lactate + NAD+; rate law Competitive inhibition; recombinant; pH 7.5, 25 °C; concentration(Pyruvate) 0.01 M, concentration(NADH) 0.001 M, concentration(unknown compound) 4e-09 to 1e-08 M, concentration(1,1'-Dideoxygossylic acid) 5e-07 to 1.5e-06 M, Ki(1,1'-Dideoxygossylic acid) 1.2e-06 M
  H+ + NADH + Pyruvate => NAD+ + L-Lactate; rate law Competitive inhibition; recombinant; pH 7.5, 25 °C; Ki(7-p-Trifluoromethylbenzyl-8-deoxyhemigossylic acid) 2e-07 M, concentration(unknown compound) 4e-09 to 1e-08 M, concentration(7-p-Trifluoromethylbenzyl-8-deoxyhemigossylic acid) 5e-07 to 1.5e-06 M, concentration(NADH) 0.001 M, concentration(Pyruvate) 0.01 M
  NADH + Pyruvate + H+ => L-Lactate + NAD+; rate law Michaelis-Menten; recombinant; pH 7.5, 25 °C; concentration(NADH) 0.001 M, concentration(Pyruvate) 0.01 M, concentration(unknown compound) 4e-09 to 1e-08 M, kcat 450 s^-1, kcat/Km(Pyruvate) 6.5e+07 M^-1 s^-1, Km(NADH) 7e-06 M
  NAD+ + L-Lactate => H+ + Pyruvate + NADH; rate law Michaelis-Menten; recombinant; pH 9.2, 25 °C; concentration(NAD+) 0.001 M, concentration(L-Lactate) 0.1 M, kcat/Km(NAD+) 3.333e+06 M^-1 s^-1, Km(NAD+) 8.6e-05 M, concentration(unknown compound) 4e-09 to 1e-08 M, kcat 283.3 s^-1
Plasmodium falciparum: L-lactate dehydrogenase (EC 1.1.1.27), P13774. Source: Construction and validation of a detailed kinetic model of glycolysis in Plasmodium falciparum (PMID 25693925).
  NADH + Pyruvate => NAD+ + L-Lactate; Kd(NADH) 4.6e-05 M, Kd(Pyruvate) 0.000133 M, Kd(NAD+) 0.000234 M, Kd((S)-Lactate) 0.003611 M, Vmax 0.004847 M s^-1, Vmax 0.009044 M s^-1
Plasmodium falciparum: L-lactate dehydrogenase (EC 1.1.1.27), P13774, LDH-P (Q71T02), Q76NM3. Source: Comparative structural analysis and kinetic properties of lactate dehydrogenases from the four species of human malarial parasites (PMID 15147206).
  L-Lactate + NAD+ => Pyruvate + H+ + NADH; recombinant; pH 9.2, 25 °C; Km(L-Lactate) 0.012 ± 0.0004 M, kcat 65 ± 3.333 s^-1, concentration(L-Lactate) 0.1 M, concentration(NAD+) 0.001 M, kcat/Km(L-Lactate) 5500 M^-1 s^-1
Plasmodium falciparum: L-lactate dehydrogenase (EC 1.1.1.27), P13774, Q76NM3, LDH-P (Q71T02). Source: Comparative structural analysis and kinetic properties of lactate dehydrogenases from the four species of human malarial parasites (PMID 15147206).
  L-Lactate + NAD+ => NADH + H+ + Pyruvate; recombinant; pH 9.2, 25 °C; Km(NAD+) 8.6e-05 ± 1e-05 M, kcat 65 ± 3.333 s^-1, concentration(NAD+) 0.001 M, kcat/Km(NAD+) 7.5e+05 M^-1 s^-1, concentration(L-Lactate) 0.1 M
Plasmodium falciparum: L-lactate dehydrogenase (EC 1.1.1.27), Q27743. Source: Substrate and cofactor specificity and selective inhibition of lactate dehydrogenase from the malarial parasite P. falciparum (PMID 9497046).
  H+ + NADH + Pyruvate => L-Lactate + NAD+; inhibited by Gossypol; rate law Competitive inhibition; recombinant; pH 7.5, 25 °C; concentration(Gossypol) 5e-07 to 1.5e-06 M, concentration(Pyruvate) 0.01 M, concentration(NADH) 0.001 M, concentration(unknown compound) 4e-09 to 1e-08 M, Ki(Gossypol) 7e-07 M
  NADH + Pyruvate + H+ => L-Lactate + NAD+; inhibited by Gossylic nitrile 1,1'-divalerate; rate law Competitive inhibition; recombinant; pH 7.5, 25 °C; concentration(NADH) 0.001 M, concentration(Pyruvate) 0.01 M, Ki(Gossylic nitrile 1,1'-divalerate) 6e-07 M, concentration(unknown compound) 4e-09 to 1e-08 M, concentration(Gossylic nitrile 1,1'-divalerate) 5e-07 to 1.5e-06 M
  NAD+ + L-Lactate => NADH + Pyruvate + H+; inhibited by thio-NAD+; rate law Competitive inhibition; recombinant; pH 9.2, 25 °C; concentration(NAD+) 0.001 M, concentration(L-Lactate) 0.1 M, concentration(unknown compound) 4e-09 to 1e-08 M, Ki(thio-NAD+) 4.7e-05 M
  L-Lactate + NAD+ => Pyruvate + H+ + NADH; inhibited by 3-Pyridinealdehyde dinucleotide; rate law Competitive inhibition; recombinant; pH 9.2, 25 °C; concentration(L-Lactate) 0.1 M, concentration(NAD+) 0.001 M, concentration(unknown compound) 4e-09 to 1e-08 M, Ki(3-Pyridinealdehyde dinucleotide) 0.0015 M
Plasmodium falciparum: L-lactate dehydrogenase (EC 1.1.1.27), Q6VVP7. Source: An alpha-proteobacterial type malate dehydrogenase may complement LDH function in Plasmodium falciparum. Cloning and biochemical characterization of the enzyme (PMID 15317584).
  NAD+ + L-Lactate => NADH + Pyruvate + H+; inhibited by Gossypol; concentration(Gossypol) 4.5e-07 to 0.00025 M, IC50(Gossypol) 3.2e-06 ± 7e-07 M
  NAD+ + L-Lactate => NADH + H+ + Pyruvate; inhibited by Oxamate; concentration(Oxamate) 1e-05 to 0.002 M, IC50(Oxamate) 5.8e-05 ± 8.9e-06 M
Plasmodium falciparum: L-lactate dehydrogenase (EC 1.1.1.27), Q76NM3, P13774, LDH-P (Q71T02). Source: Comparative structural analysis and kinetic properties of lactate dehydrogenases from the four species of human malarial parasites (PMID 15147206).
  Pyruvate + H+ + NADH => NAD+ + L-Lactate; recombinant; pH 7.5, 25 °C; concentration(Pyruvate) 0.01 M, kcat/Km(NADH) 2.167e+07 M^-1 s^-1, concentration(NADH) 0.0001 M, kcat 148.3 ± 6.667 s^-1, Km(NADH) 7e-06 ± 8e-07 M
Plasmodium falciparum: L-lactate dehydrogenase (EC 1.1.1.27), Q76NM3, LDH-P (Q71T02), P13774. Source: Comparative structural analysis and kinetic properties of lactate dehydrogenases from the four species of human malarial parasites (PMID 15147206).
  NADH + H+ + Pyruvate => NAD+ + L-Lactate; inhibited by Gossylic nitrile 1,1'-diacetate, Gossypol, Gossylic lactone; recombinant; pH 7.5, 25 °C; concentration(Pyruvate) 0.01 M, kcat 148.3 ± 5 s^-1, Km(Pyruvate) 3e-05 ± 3e-06 M, Ki(Gossylic nitrile 1,1'-diacetate) 7e-07 M, kcat/Km(Pyruvate) 5e+06 M^-1 s^-1, Ki(Gossylic lactone) 4e-07 M, concentration(NADH) 0.0001 M, Ki(Gossypol) 7e-07 M
Plasmodium malariae: L-lactate dehydrogenase (EC 1.1.1.27).
  NAD+ + L-Lactate => Pyruvate + NADH + H+; recombinant; pH 9.2, 25 °C; kcat 38.33 ± 1.167 s^-1, concentration(NAD+) 0.001 M, Km(L-Lactate) 0.0113 ± 0.0004 M, kcat/Km(L-Lactate) 3333 M^-1 s^-1, concentration(L-Lactate) 0.1 M
Plasmodium malariae: L-lactate dehydrogenase (EC 1.1.1.27), Q6JH31. Source: Comparative structural analysis and kinetic properties of lactate dehydrogenases from the four species of human malarial parasites (PMID 15147206).
  Pyruvate + NADH + H+ => L-Lactate + NAD+; inhibited by Gossypol, Gossylic nitrile 1,1'-diacetate, Gossylic lactone; recombinant; pH 7.5, 25 °C; concentration(NADH) 0.0001 M, concentration(Pyruvate) 0.01 M, Km(Pyruvate) 0.00014 ± 1.8e-05 M, Ki(Gossylic nitrile 1,1'-diacetate) 1.8e-06 M, kcat/Km(Pyruvate) 9e+05 M^-1 s^-1, Ki(Gossypol) 1.26e-05 M, Ki(Gossylic lactone) 1.5e-06 M, kcat 125 ± 5 s^-1
  Pyruvate + H+ + NADH => NAD+ + L-Lactate; recombinant; pH 7.5, 25 °C; kcat/Km(NADH) 9e+05 M^-1 s^-1, Km(NADH) 9e-06 ± 7e-07 M, concentration(NADH) 0.0001 M, concentration(Pyruvate) 0.01 M, kcat 125 ± 3.333 s^-1
  L-Lactate + NAD+ => NADH + Pyruvate + H+; recombinant; pH 9.2, 25 °C; kcat/Km(NAD+) 2.667e+05 M^-1 s^-1, Km(NAD+) 0.000143 ± 1.1e-05 M, concentration(L-Lactate) 0.1 M, concentration(NAD+) 0.001 M, kcat 38.33 ± 0.8333 s^-1